RHEA:24108: N-methyl-2-oxoglutaramate hydrolase

Enzyme classification: EC 3.5.1.36, N-methyl-2-oxoglutaramate hydrolase
Equation: N-methyl-2-oxoglutaramate + H2O = methylamine + 2-oxoglutarate
Left side:
- N-methyl-2-oxoglutaramate: CHEBI:17738; formula C6H8NO4, charge -1; SMILES CNC(=O)CCC(=O)C(=O)[O-]
- H2O [water]: CHEBI:15377; formula H2O, charge 0; SMILES O
Right side:
- methylamine [methylammonium]: CHEBI:59338; formula CH6N, charge 1; SMILES C[NH3+]
- 2-oxoglutarate [2-oxoglutarate(2−)]: CHEBI:16810; formula C5H4O5, charge -2; SMILES O=C([O-])CCC(=O)C(=O)[O-]
Reaction SMILES (left to right): CNC(=O)CCC(=O)C(=O)[O-].[H]O[H]>>C[NH3+].O=C([O-])CCC(=O)C(=O)[O-]
Status: approved, chemically balanced.
Gene Ontology function: GO:0050130 N-methyl-2-oxoglutaramate hydrolase activity
Cross-references: MetaCyc N-METHYL-2-OXOGLUTARAMATE-HYDROLASE-RXN; KEGG R01587

Literature: PMID:5808511, PMID:5470822
